P3H2 (Homo sapiens): relations recorded in Comparative Toxicogenomics Database
Gene-to-gene relations here were derived automatically, often by joining two papers through a shared chemical. They need not mean that one gene acts on the other.

P3H2 has its expression controlled by NOG [PMID 27188386].
P3H2 is affected by 17alpha-ethynylestradiol [PMID 18936297]; 17beta-estradiol [PMID 20660070]; 2,2',4,4'-Tetrabromodiphenyl ether [PMID 23146750]; 2,2',5,5'-tetrachlorobiphenyl [PMID 36804509]; 3,3',4,4',5-pentachlorobiphenyl [PMID 23146750]; 4,4'-sulfonyldiphenol [PMID 31945527]; Arsenic [PMID 36861143]; BKM120 [PMID 36139627]; N(alpha)-methyl-L-tryptophan [PMID 31054353]; N-nitrosodiethylamine [PMID 21527772]; S-(1,2-dichlorovinyl)-L-cysteine [PMID 35811015]; aflatoxin B1 [PMID 27153756]; all-trans-retinoic acid [PMID 21934132]; benzo[a]pyrene [PMID 20064835, 21871943, 22228805, 27901495]; benzo[a]pyrene diol epoxide I [PMID 19150397]; beta-naphthoflavone [PMID 32858204]; bisphenol A [PMID 29275510, 31601247]; cisplatin [PMID 27392435]; cyclosporin A [PMID 20106945]; dexamethasone [PMID 25047013, 34464682]; dioxygen [PMID 24236059]; dorsomorphin [PMID 27188386]; entinostat [PMID 26272509, 27188386]; ethanol [PMID 23378141]; folic acid [PMID 23378141].
P3H2 is affected by ivermectin [PMID 32959892]; lead(0) [PMID 19921347]; lipopolysaccharide [PMID 35811015]; paracetamol [PMID 29067470]; phenylmercury acetate [PMID 26272509, 27188386]; progesterone [PMID 20660070, 21540246]; sodium arsenite [PMID 22714537]; sotorasib [PMID 36139627]; sunitinib [PMID 31533062]; temozolomide [PMID 31758290]; trametinib [PMID 36139627]; urethane [PMID 28818685]; valproic acid [PMID 23179753, 24935251, 28001369]; zoledronic acid [PMID 24714768].